Organisms with evidence: Penicillium chrysogenum, Hapsidospora chrysogena, Amycolatopsis lactamdurans
Source: MetaCyc
The source copy stores no step order; order and directions below are inferred from shared metabolites.

Reaction steps:
1. L-2-aminoadipate + L-cysteine + L-valine + 3 ATP + H2O => 3 H+ + N-[(5S)-5-amino-5-carboxypentanoyl]-L-cysteinyl-D-valine + 3 AMP + 3 diphosphate (EC 6.3.2.26)
   enzyme: δ-(L-α-aminoadipyl)-L-cysteinyl-D-valine synthetase [Penicillium chrysogenum], encoded by PCBAB (P19787); cofactors: 4'-phosphopantetheine, Mg2+; inhibited by L-dithiothreitol; located in vacuolar membrane
2. oxygen + N-[(5S)-5-amino-5-carboxypentanoyl]-L-cysteinyl-D-valine => 2 H2O + isopenicillin N (EC 1.21.3.1)
   enzyme: isopenicillin N synthase [Acremonium chrysogenum], encoded by PCBC (P05189); activated by glutathione, L-dithiothreitol; inhibited by 4,4'-dithiodipyridine, N-ethylmaleimide
   enzyme: isopenicillin N synthase [Amycolatopsis lactamdurans], encoded by pcbC (P27744); activated by L-ascorbate; inhibited by Co2+, pyruvate, β-D-glucose 6-phosphate, Zn2+, Mn2+

Genes (3): PCBAB, PCBC, pcbC

The pathway described above is: isopenicillin N biosynthesis

Identifier: PWY-5629
Pathway class: Antibiotic Biosynthesis
Part of: superpathway of penicillin, cephalosporin and cephamycin biosynthesis
Expected taxonomic range: Fungi; Bacteria
Key reactions: isopenicillin N synthase
